Type: protein
Organism: Homo sapiens

Curated causal relations that act on it:
- PGR (Progesterone receptor) increases the expression of [this protein] by transcriptional regulation (indirect).
  Evidence (PMID 19147544; Homo sapiens, T-47D cell): we have shown that K4.pPRE interacts directly with the PR to up-regulate [this protein] gene expression in T47D cells.

Regulated entity: KLK4
Identifier: Q9Y5K2
Protein name: Kallikrein-4